Participants:
- N-carbamoyl-L-leucine [N-carbamoyl-L-leucinate]: CHEBI:233553; formula C7H13N2O3, charge -1; SMILES CC(C)C[C@H](NC(N)=O)C(=O)[O-]
- H2O [water]: CHEBI:15377; formula H2O, charge 0; SMILES O
- 2 x H(+) [hydron]: CHEBI:15378; formula H, charge 1; SMILES [H+]
- L-leucine [L-leucine zwitterion]: CHEBI:57427; formula C6H13NO2, charge 0; SMILES CC(C)C[C@H]([NH3+])C(=O)[O-]
- NH4(+) [ammonium]: CHEBI:28938; formula H4N, charge 1; SMILES [NH4+]
- CO2 [carbon dioxide]: CHEBI:16526; formula CO2, charge 0; SMILES O=C=O
Reaction SMILES (left to right): CC(C)C[C@H](NC(N)=O)C(=O)[O-].[H]O[H].[H+].[H+]>>CC(C)C[C@H]([NH3+])C(=O)[O-].[H][N+]([H])([H])[H].O=C=O
Status: approved, chemically balanced.

Enzymes curated in Swiss-Prot (1 proteins, 1 organisms):
- Geobacillus stearothermophilus (Bacillus stearothermophilus): amaB, N-carbamoyl-L-amino acid amidohydrolase (P37113; physiological direction left-to-right; experimental; PMID:9023955)

Literature: PMID:9023955

These participants make up RHEA:84019: N-carbamoyl-L-leucine + H2O + 2 H(+) = L-leucine + NH4(+) + CO2
Gene Ontology function: GO:0050538 N-carbamoyl-L-amino-acid hydrolase activity
Specific form of: an N-carbamoyl-L-alpha-amino acid + H2O + 2 H(+) = an L-alpha-amino acid + NH4(+) + CO2 (RHEA:17581)
